Phosphatidylethanolamine biosynthesis in Cytophaga hutchinsonii (strain ATCC 33406 / DSM 1761 / CIP 103989 / NBRC 15051 / NCIMB 9469 / D465)

Class: Phospholipid metabolism

Sub-pathway: phosphatidylethanolamine from CDP-diacylglycerol
Step 2 of 2: Phosphatidylserine decarboxylase proenzyme, gene psd (CHU_0357), UniProt Q11Y69, EC 4.1.1.65
  a 1,2-diacyl-sn-glycero-3-phospho-L-serine + H(+) = a 1,2-diacyl-sn-glycero-3-phosphoethanolamine + CO2 [RHEA:20828]
  Cofactors: pyruvate
  Location: Cell membrane; Peripheral membrane protein
  Evidence for the pathway: by sequence model
